Transcription factor: HIF1A (hypoxia inducible factor 1 subunit alpha)
Species: Homo sapiens
Database: HTRIdb
Content: experimentally verified transcription factor binding to human genes, grouped by technique and paper

Chromatin Immunoprecipitation coupled with microarray, PMID 19828020 (705):
ALG3, HGS, CHD1L, SLC30A10, ACTL7B, WNK3, NUP98, ABCB6, ALKBH5, FNTB, SEC23IP, DMXL1, NSMF, CARNS1, PEX3, CXCL16, DPY30, ZMYND15, TMSB10, DHCR7, SKIDA1, STBD1, HDHD5, ACOX1, LEO1,
SNAPC3, RASD1, TMEM18, SMCR8, ZNF790, PFKFB3, H2AJ, TMEM144, ATP6V0D1, PKM, ZNF215, CORIN, PGAM1, PPP5C, ZNF292, TLCD3A, DCAF11, RRM2, FAM219A, MED13L, SEC14L4, TBC1D17, ELL, MED26, FGFR1OP2,
NR2F2, TRPV6, EXOC5, GTF3C4, GLRX, SERGEF, FKBP3, ESCO1, ADD3, AUH, ANAPC16, TAB3, ACBD5, PGS1, UFC1, RRP1, PDE4D, ATG2B, PARVB, ERBB3, PHPT1, TF, CNOT9, KCNG3, HSD11B1L,
TNS1, FBXO17, HDAC11, PPAN, METTL1, GEMIN7, MED11, PRKCH, YAP1, SEC23A, SLC35A4, RBM39, MTFP1, ODR4, TSTD2, NMNAT1, UPRT, AHSA1, ZMYND8, VKORC1, SYT8, NAV1, SPRYD7, SCD, SRSF9,
PNPLA7, SLC38A5, JMJD6, HSPA9, APBB3, EHD2, DENND1A, PKD2L1, RAVER1, MICOS13, PDE12, HSP90B1, MED9, WDR12, ZFP36L1, PEX11B, SLC2A3, SLC2A1, RAB17, TM2D3, APOLD1, QPCTL, FDX2, VEGFA, GPATCH1,
TMEM131L, IP6K1, ANKZF1, MDH1, CISD2, GADD45GIP1, ADAT2, C2orf42, FSTL4, HSF4, ADAMTS9, DNAJB9, CYP27B1, LPO, LEKR1, TMEM45A, MRPL23, N4BP1, MYL4, WDR36, RLF, PEMT, ADPRHL1, MAB21L1, KIAA2013,
NIM1K, RAPGEF1, H2BC26, LOX, RASSF4, HAUS6, BDKRB2, ZNF2, NUP58, NEK1, BRK1, MSMB, RMI1, PPID, ALDOA, TNNI2, CARS2, SENP3, INSIG1, SLC31A1, TLR2, ZNF547, NAT10, PLEKHA8, AGPAT2,
PSMB6, CHCHD1, TNS3, R3HCC1L, MLH3, RPL3, TNFRSF10D, JUN, P2RY11, ELK1, BLOC1S6, GRPEL1, BSCL2, DDX18, PES1, PLOD3, DUSP3, FANCD2OS, KRR1, ZHX2, SSRP1, POLRMT, ADSS1, GOLT1B, HAGH,
PLOD1, DYNLL1, DACH2, GNAQ, SHC4, NOL3, PNISR, ACTR1B, TRMO, DCUN1D2, TPR, GPT2, HMGCL, ARL6IP4, LNPK, PGAP1, SLC35B4, ASCC1, AP5M1, LINC03040, STC2, HNF1B, ATG4B, PMS1, SLC25A32,
NOP58, CNBD1, DCTD, SND1, BNIP3L, FAM174A, USO1, DPCD, LUC7L3, AJM1, SNX33, PGK1, INSIG2, GLTPD2, ANKRD37, CHSY1, ARG1, VGLL4, ITFG2, LGALS8, EFNA1, TARS1, TMCC1, MAMDC4, DARS1,
HMOX1, UBA6, CANX, NOCT, CCAR2, POLR2H, HEMK2, THAP5, CYBC1, TBK1, RNMT, APBA3, CATSPERD, JAM2, MPP2, COQ7, ENO2, NBEA, CSTF2T, PLOD2, SPRY1, PRELID2, AOX1, SCN1B, NPW,
NME1, CYP26A1, USP37, TIMM21, ROMO1, DENND5A, KNTC1, KHNYN, KRTAP4-2, TSR1, P2RX3, DTNA, ITGAX, ATP5IF1, WNT2B, POU2F1, MTMR7, ACYP1, DUS3L, NEGR1, RUNX1, EEF1AKMT3, CLPB, SPAG4, SLC8A3,
DEPP1, WSB1, GRTP1, ARHGAP5, LRMDA, SLC6A19, NAA15, SLC4A4, CCL20, FZD5, INHA, PFKFB4, JUNB, XXYLT1, CHD3, AGGF1, GPR61, CDC34, GAPDH, CYCS, NIBAN2, ING2, MARCKS, KCNJ15, FBL,
ANXA2R, SEC61G, YWHAG, RSPH9, ZNF296, SLC35E1, FKBP15, PAIP2, TBC1D22A, WDR89, RSRC2, RIOK3, EIF4A1, GDF15, ARL4A, MDH1B, MLLT10, THAP4, GPI, FAM13A, LRP1, VWCE, CD68, HCN2, TNNT3,
IMP3, SPG7, SLC50A1, VPS45, SERTAD1, AKT1S1, ZNHIT1, RPS8, RAP2B, KHDC4, HNRNPUL1, GNAI3, RPS6KB2, USP21, NEK11, HNRNPL, MED31, CFAP251, EGLN3, EMSY, RECQL, THNSL1, ORMDL1, MIX23, NCOA7,
HMMR, GTF2H1, CHCHD6, HLA-G, FAM193B, BHLHE41, TMEM150A, EID1, RDH12, MRS2, ITGB3, TOP3A, ASPH, PCMTD1, ARID1B, ENKUR, INTS13, LCN10, ING1, PYY, LDHA, HEXA, TPGS1, KLHL31, EFNA3,
SLC2A14, CCDC97, LMLN, TYMSOS, EPHB6, ZNF395, GALNT18, TIAM1, SLC43A3, SOS1, KDM5C, MAN2B2, DDX21, TULP4, MPI, GTSE1, HPN, ADAR, HPS5, GPATCH11, NARF, CARHSP1, TRMT61B, TRMU, OPA3,
TBC1D32, ZNF514, KDM4B, MXRA7, LONP1, NQO2, FKBP14, ARHGEF39, CP, PJA2, C2CD3, NRN1, POFUT4, GBE1, OGFOD2, ANGPTL6, ARF6, PTPN22, STC1, CHRNB1, PLIN2, PPP4R3B, GOLGA1, PPOX, UGP2,
PRSS53, DDX50, EGFL7, PPP1R3C, KXD1, LCN6, ADPRS, SMC2, SERPINB6, SRSF7, NEK6, NCAPD2, HEATR5B, KDM4C, GZMM, SGSM2, SAP30, RNF181, SCTR, DSP, FASTKD2, DOK3, TSPAN5, RSBN1, SALL1,
ARRDC2, ADAMTS1, PIH1D1, UBA5, TMEM102, ANGPTL4, PRDM16, OBSL1, PSMD9, CLCN2, DRC9, CCNG2, PNRC1, KRCC1, SPICE1, CIART, RUVBL2, CEP250, TSFM, NUDCD2, PPP1R10, VAMP5, MZF1, P4HB, UXT,
PCF11, CAPRIN1, CCDC34, ALDH16A1, CARF, DNAI1, NADSYN1, ARL16, HK2, SDR39U1, PRKN, IPMK, UFSP2, METTL23, UNC5D, NSMCE3, BHLHE40, VMO1, URM1, HECW1, KDM5B, BDKRB1, BCL2L2, ENTREP2, LZIC,
C1orf54, EXOSC5, ARL6, RBM8A, ANKRD26, SLC35E3, SLC1A2, SLC16A3, ZMYND12, AGRP, PTPRN2, NFS1, SEC24C, FAHD1, CHST15, NDC1, PDLIM2, MSANTD3, SPTBN1, DDX41, PRR22, INO80D, MYO5B, SRA1, CSTF1,
NREP, SEC14L2, NBAS, TYMS, PKIA, NCOA4, TUSC2, DDIT4, TMEM94, DTWD2, ELP1, LRRC23, SLC38A3, PCSK6, PPCS, H4C16, RELL1, STAMBP, HOOK2, H2AC25, ZNF425, VIPAS39, BCAT1, ARHGAP18, ENO1,
PPFIBP2, KANK1, DCAF13, CRKL, PPME1, TARS3, ZGLP1, DDX31, GPD1L, CFAP96, FAM131C, EIF3D, PDXP, SLC28A1, RTL8C, SLC41A2, DIPK1B, BIRC3, FGF22, NEMF, PCBP1, TMEM51, GYS1, GNA15, P4HA1,
CDC27, RAD23B, SDC2, NCBP1, HORMAD2, NDUFC1, CISD1, ZNF248, SLC2A5, SEMA4B, FAM162A, IRF2BP2, C8A, KCMF1, ZNF398, SH3BP1, ARL4D, TRIM9, ADORA2B, ACAD11, FAM216A, MRPL14, UBE2D3, ZNF311, ATAT1,
ABCB9, MAGOHB, RNF145, FBXO15, WDPCP, NFE2L1, POLL, KDM3A, NFIX, PRPSAP1, ECE2, NOP53, SNRPD2, F10, SERPINE1, ATG9A, CTDP1, MRPS18B, BSG, ANXA4, OXSR1, CDK7, CASC3, PNPLA8, MRPL54,
CSTB, CGGBP1, ZDBF2, SCRN1, PSMA1, RASSF1, RIT1, SPHK1, WDR54, DNAJB2, MAPK7, ATP5PO, KMT2E, TMEM37, FTSJ1, CHD6, POGLUT3, GPN3, SKIC8, AKAP10, FANCM, C8orf58, VDAC1, BCKDHA, TM9SF2,
KCNE4, RRAGA, TEKT2, MIMS1, TRIT1, MIF, C17orf100, MAML1, PRKG1, ARLN, RDH11, AK2, GNG3, MED23, ACTL7A, PNKP, SON, CCNI, NPY5R, NAGS, DHX40, HECTD1, ZNF598, CA9, FGF11,
SMS, DNAJC8, HILPDA, RPL36, RAPGEF6

Chromatin Immunoprecipitation, PMID 16099863 (1):
- MET (MET proto-oncogene, receptor tyrosine kinase)

Chromatin Immunoprecipitation, PMID 16818642 (1):
- MT-CO2 (mitochondrially encoded cytochrome c oxidase II)

Chromatin Immunoprecipitation, PMID 17657737 (1):
CEACAM5

Chromatin Immunoprecipitation, PMID 18339685 (1):
KITLG

Chromatin Immunoprecipitation, PMID 18562694 (1):
AURKA

Chromatin Immunoprecipitation, PMID 18844219 (1):
- HSPA4 (heat shock protein family A (Hsp70) member 4)

Chromatin Immunoprecipitation, PMID 19097132 (1):
FOXM1

Chromatin Immunoprecipitation, PMID 19637235 (2):
- CAPG (capping actin protein, gelsolin like)
- S100A4 (S100 calcium binding protein A4)

Chromatin Immunoprecipitation, PMID 21207956 (1):
ALAS2

Chromatin Immunoprecipitation, PMID 21612401 (1):
AQP1
